EC 2.4.1.99: sucrose:sucrose fructosyltransferase

Other names: SST; Sucrose:sucrose 1(F)-beta-D-fructosyltransferase; sucrose:sucrose 1-fructosyltransferase; Sucrose 1(F)-fructosyltransferase; sucrose-sucrose 1-fructosyltransferase
Class: Transferases (EC 2.-.-.-) > Glycosyltransferases (EC 2.4.-.-) > Hexosyltransferases (EC 2.4.1.-)
Reaction catalysed:
- 2 sucrose = 1(F)-beta-D-fructosylsucrose + D-glucose
Rhea reactions: 2 sucrose = 1(F)-beta-D-fructosylsucrose + D-glucose (RHEA:23312)

Swiss-Prot proteins (1 in 1 organisms):
- Lolium arundinaceum (Tall fescue) (Festuca arundinacea): 1-SST (Q9FSV7)
